Pathway figure: Orexins/OXR system-modulated signaling patways involved in anti-inflammatory, neuroprotective and anti-tumoral effects
Paper: Orexins as Novel Therapeutic Targets in Inflammatory and Neurodegenerative Diseases. Alain Couvineau, et al. Front Endocrinol (Lausanne). 2019;10:709. PMC6817618, Figure 2
Candidate Homo sapiens genes, from OCR of the figure and alias matching: AKT3, AKT1, AKT2, CASP12, CASP14, CASP1, CASP2, CASP3, CASP4, CASP5, CASP6, CASP7, CASP8, CASP9, CASP10, CXCL3, CXCL13, CXCL1, CXCL2, CXCL8, CXCL10, CXCL9, PF4, PPBP, CXCL6, CXCL11, CXCL5, CXCL12, CXCL14, GNAQ, GNA15, GNA11, GNA14, NFKB1, RELA, NFKB2, REL, RELB, PLCD4, PLCZ1, PLCE1, PLCD3, PLCB1, PLCB2, PLCB3, PLCB4, PLCD1, PLCG1, PLCG2, PTPN11

Caption: Orexins/OXR system-modulated signaling patways involved in anti-inflammatory, neuroprotective and anti-tumoral effects. The orexin/receptors system may trigger: (1) anti-inflammatory functions through the inhibition of NFκB and the activation of PLC/Ca2+ pathways, (2) in the CNS, neuroprotective actions via the inhibition of caspases 3/7 by Akt pathway and (3) in the context of cancer, anti-tumoral effects through the activation of caspases 3/7 by SHP2 signaling pathway ().
